CDP-diacylglycerol (cpd11427) in ModelSEED biochemistry

formula C14H17N3O15P2R2, charge -2, mass 531.0; SMILES *C(=O)OC[C@H](COP(=O)([O-])OP(=O)([O-])OC[C@H]1O[C@@H](n2ccc(N)nc2=O)[C@H](O)[C@@H]1O)OC(*)=O

Synonyms: 1,2-Diacyl-sn-glycero-3-cytidine-5'-diphosphate; CDP-1,2-diacylglycerol; CDPdiacylglycerol; CDPdiacylglycerol (B. subtilis); CDPdiacylglycerol, yeast-specific; a dCDP-diacylglycerol

KEGG C00269; MetaCyc CPD0-2036; BiGG cdpdag_BS

Formed in:
- CTP + H+ + 0.01 1,2-diacyl-sn-glycerol 3-phosphate <=> PPi + 0.01 CDP-diacylglycerol (rxn05272, EC 2.7.7.41)
- Arachidonyl-CoA + CDP-acylglycerol <=> CoA + CDP-diacylglycerol (rxn06042, EC 2.3.1.70)
- CTP + H+ + 1,2-diacyl-sn-glycerol 3-phosphate <=> PPi + CDP-diacylglycerol (rxn06043, EC 2.7.7.41)
- CTP + 0.01 Phosphatidate, yeast-specific <=> PPi + 0.01 CDP-diacylglycerol (rxn09550)
- CTP + H+ + 0.02 1,2-diacyl-sn-glycerol 3-phosphate <=> PPi + 0.02 CDP-diacylglycerol (rxn13889)
Consumed in:
- Glycerol-3-phosphate + 0.01 CDP-diacylglycerol <=> CMP + H+ + 0.01 Phosphatidylglycerophosphate (rxn05268)
- L-Serine + 0.01 CDP-diacylglycerol <=> CMP + H+ + 0.01 ps_BS (rxn05281)
- H2O + CDP-diacylglycerol <=> CMP + 2 H+ + 1,2-diacyl-sn-glycerol 3-phosphate (rxn06041, EC 3.6.1.26)
- L-Serine + CDP-diacylglycerol <=> CMP + H+ + ps_BS (rxn06044, EC 2.7.8.8)
- Glycerol-3-phosphate + CDP-diacylglycerol <=> CMP + H+ + Phosphatidylglycerophosphate (rxn06045, EC 2.7.8.5)
- L-Inositol + CDP-diacylglycerol <=> CMP + H+ + 1-Phosphatidyl-myo-inositol (rxn06046, EC 2.7.8.11)
- CDP-diacylglycerol + Phosphatidylglycerol <=> CMP + H+ + Cardiolipin (rxn06081, EC 2.7.8.-)
- Choline + CDP-diacylglycerol <=> CMP + H+ + Lecithin (rxn06971, EC 2.7.8.24)
- L-Inositol + 0.01 CDP-diacylglycerol <=> CMP + 0.01 1-Phosphatidyl-myo-inositol (rxn09536)
- 0.01 CDP-diacylglycerol + 0.01 Phosphatidylglycerol <=> CMP + 0.01 Cardiolipin (rxn09553)
- L-Serine + CDP-diacylglycerol <=> CMP + H+ + phosphatidylserine (Ecoli) (rxn10111, EC 2.7.8.8)
- Glycerol-3-phosphate + 0.02 CDP-diacylglycerol <=> CMP + H+ + 0.02 Phosphatidylglycerophosphate (rxn13815)
- L-Serine + 0.02 CDP-diacylglycerol <=> CMP + H+ + 0.02 ps_BS (rxn13816)
- 0.02 CDP-diacylglycerol + 0.02 Phosphatidylglycerol <=> CMP + H+ + 0.02 Cardiolipin (rxn13817)
- Glycerol-3-phosphate + CDP-diacylglycerol <=> CMP + Phosphatidylglycerophosphate (Ecoli) (rxn30221, EC 2.7.8.5)
- L-Inositol + CDP-diacylglycerol <=> CMP + H+ + Phosphatidylinositol (rxn39311)